Organism: Homo sapiens

Regulation collected from pathway and interaction resources:
1. FOXP3 (Forkhead box protein P3) regulates transcription of [this gene product] [HTRIdb; PMID 20554955]
2. GLI1 (Transcription activator GLI1) induces transcription of [this gene product] [TFactS; PMID 19095649]

Intercellular roles and location: intracellular, transmembrane

Target: TMEM69
Identifier: Q5SWH9
Protein name: Transmembrane protein 69